A drug

[Efficacy]
* Immunizing agent (passive), Prophylactic (herpes zoster)

[Diseases]
* Varicella

This drug is Varicella-zoster immune globulin (USP).
KEGG drug D06284
Also called: Varizig (TN)

[Classification]
* Anatomical Therapeutic Chemical (ATC) classification > J ANTIINFECTIVES FOR SYSTEMIC USE > J06 IMMUNE SERA AND IMMUNOGLOBULINS > J06B IMMUNOGLOBULINS > J06BB Specific immunoglobulins > J06BB03 Varicella/zoster immunoglobulin
* USP drug classification > Immunological Agents > Immunoglobulins > Varicella Zoster Immune Globulin

[Comment]
* ATC code: J06BB03
* Product: D06284<US>

[Cross-references]
* PubChem: 47207941
